Spermidine biosynthesis in Escherichia coli O17:K52:H18 (strain UMN026 / ExPEC)

Class: Amine and polyamine biosynthesis

Sub-pathway: spermidine from putrescine
Step 1 of 1: Polyamine aminopropyltransferase, gene speE (ECUMN_0118), UniProt B7N7Z1, EC 2.5.1.16
  S-adenosyl 3-(methylsulfanyl)propylamine + putrescine = S-methyl-5'-thioadenosine + spermidine + H(+) [RHEA:12721]
  Location: Cytoplasm
  Function: Catalyzes the irreversible transfer of a propylamine group from the amino donor S-adenosylmethioninamine (decarboxy-AdoMet) to putrescine (1,4-diaminobutane) to yield spermidine.
  Evidence for the pathway: by sequence model
